N2-Succinyl-L-arginine (cpd02103) in ModelSEED biochemistry

formula C10H17N4O5, charge -1, mass 273.0; SMILES NC(=[NH2+])NCCC[C@H](NC(=O)CCC(=O)[O-])C(=O)[O-]; InChIKey UMOXFSXIFQOWTD-LURJTMIESA-M

Synonyms: (2S)-2-(3-Carboxypropanoylamino)-5- (diaminomethylideneamino)pentanoic acid; (2S)-2-(3-Carboxypropanoylamino)-5-(diaminomethylideneamino)pentanoic acid; (2S)-5-{[amino(iminio)methyl]amino}-2-[(3-carboxylatopropanoyl)amino]pentanoate; N(2)-(3-carboxylatopropionyl)-L-arginine; N(2)-(3-carboxylatopropionyl)-L-arginine anion; N(2)-succinyl-L-arginine; N2-succinylarginine

KEGG C03296; MetaCyc CPD-421; ChEBI 58241; BiGG sucarg

Formed in:
- L-Arginine + Succinyl-CoA => CoA + H+ + N2-Succinyl-L-arginine (rxn00601, EC 2.3.1.109)
- N2-Succinyl-L-arginine [inside] <=> N2-Succinyl-L-arginine [outside] (rxn32080)
Consumed in:
- 2 H2O + 2 H+ + N2-Succinyl-L-arginine => CO2 + 2 NH3 + N2-Succinyl-L-ornithine (rxn02927, EC 2.6.1.69, 3.5.3.23)